MNXR106196: Resistance-Nodulation-Cell Division (RND)

Reaction: hydrogencarbonate (MNXM1094693) [side 1] + prostaglandin G2 (MNXM1103934) [side 2] + Glutathionyl-leuc4 (MNXM162246) [side 1] = hydrogencarbonate (MNXM1094693) [side 2] + prostaglandin G2 (MNXM1103934) [side 1] + Glutathionyl-leuc4 (MNXM162246) [side 2]
Mass and charge balanced. Transport between compartments.
Compounds:
- hydrogencarbonate (MNXM1094693; chebi:17544), CHO3, charge -1, SMILES [H]OC(=O)[O-]
- prostaglandin G2 (MNXM1103934; chebi:82629), C20H31O6, charge -1, SMILES CCCCC[C@@H](/C=C/[C@@H]1[C@@H](C/C=C\CCCC(=O)[O-])[C@@H]2C[C@H]1OO2)OO
- Glutathionyl-leuc4 (MNXM162246; biggM:HC02199)
EC numbers: 2.A.60.1.5

The same reaction in each source database:
- BiGG r2299 (Resistance-Nodulation-Cell Division (RND)): Bicarbonate [extracellular] + Glutathionyl-leuc4 [extracellular] + Prostaglandin-g2 [cytosol] = Bicarbonate [cytosol] + Glutathionyl-leuc4 [cytosol] + Prostaglandin-g2 [extracellular]
